Candidate Homo sapiens genes, from OCR of the figure and alias matching: IL33, AN, COPA

Caption: Schematic model of strategies for IL-1 family members’ intervention during SARS-CoV-2 infection. Following virus entry, detection of the viral PAMPs by TLRs leads to activated NLRP3 inflammasome in the type II pneumocyte cells of the respiratory tract and induction of IL-1β, IL-18, and IL-33 expression via NF-κB transcription factor signaling pathway. On the other side, the aggregated immune response against SARS-COV-2 by macrophages and neutrophils results in the production of IL-1 family cytokines
Paper: The role of IL-1 family of cytokines and receptors in pathogenesis of COVID-19. Shima Makaremi, et al. Inflamm Res. 2022 Jun 25 ;71(7-8):923-947. PMC9243884, F3
Pathway figure: IL-1 family of cytokines and receptors in pathogenesis of COVID-19
